NR3C2 (Homo sapiens): relations recorded in PhosphoSitePlus

NR3C2 has its phosphorylation controlled by CSNK1A1 [PMID 34847273]; CSNK1E [PMID 34847273]; CSNK2A1 [PMID 29127314]; MAPK1 [PMID 20363803, 22798426, 23312004, 24206662, 27184836]; MAPK3 [PMID 20363803, 22798426, 23312004, 24206662, 27184836]; ULK1 [PMID 24206662, 30021155].